Organism: Saccharomyces cerevisiae S288C
Location: Cell membrane; Multi-pass membrane protein
General function: Involved in transmembrane transport
Specific function: Involved in uptake of biotin with the concomitant entry of protons

## Metabolites
Biotin; hydron

## Gene Ontology
Process: transmembrane transport; establishment of localization; transport

## References
PMID 9169869, PMID 10373489, PMID 16847258

Protein: Vitamin H transporter (VHT1, YGR065C, UniProt P53241)